Activation of BAD and translocation to mitochondria

Organism: Homo sapiens
Source: Reactome R-HSA-111447; GO: positive regulation of protein localization to mitochondrion (GO:1903749)

The switching on/off of its phosphorylation by growth/survival factors regulates BAD activity. BAD remains sequestered by 14-3-3 scaffold proteins after phosphorylation by Akt1. Calcineurin activates BAD by dephosphorylation.
PMID: 15231831, 12209154

Parent pathway: Activation of BH3-only proteins

Steps in order:

Reaction 1: AKT phosphorylates BAD
Equation: BAD + ATP → ADP + p-S99-BAD
Takes place in: cytosol
Catalysed by: Active AKT, protein serine/threonine kinase activity (active unit: Active AKT) (EC 2.7.11.-)
Activated AKT phosphorylates the BCL-2 family member BAD at serine 99 (corresponds to serine residue S136 of mouse Bad), blocking the BAD-induced cell death (Datta et al. 1997, del Peso et al. 1997, Khor et al. 2004).
Where:
  p-S99-BAD: with O-phospho-L-serine at 99
  Active AKT = any of p-T308,S473-AKT1, p-T309,S474-AKT2, p-T305,S472-AKT3
  p-T308,S473-AKT1: with O-phospho-L-threonine at 308, O-phospho-L-serine at 473
  p-T309,S474-AKT2: with O-phospho-L-threonine at 309, O-phospho-L-serine at 474
  p-T305,S472-AKT3: with O-phospho-L-threonine at 305, O-phospho-L-serine at 472
PMID: 9346240, 15183529, 9381178
Follows, from another pathway: PDPK1 phosphorylates AKT at T308 (in SARS-CoV-2 targets host intracellular signalling and regulatory pathways)
Followed by: step 2

Reaction 2: Sequestration of BAD protein by 14-3-3
Equation: p-S99-BAD + 14-3-3 dimer → 14-3-3 proteins:p-S99-BAD complex
Takes place in: cytosol
14-3-3 proteins bind BAD phosphorylated by activated AKT on serine residue S99 (corresponds to mouse Bad serine residue S136). Binding of 14-3-3 proteins to p-S99-BAD facilitates subsequent phosphorylation of BAD on serine residue S118 (corresponds to mouse serine S155), which disrupts binding of BAD to BCL2 proteins and promotes cell survival (Datta et al. 2000). Caspase-3 mediated cleavage of 14-3-3 proteins releases BAD and promotes apoptosis (Won et al. 2003). All known 14-3-3 protein isoforms (beta/alpha i.e. YWHAB, gamma i.e. YWHAG, zeta/delta i.e. YWHAZ, epsilon i.e. YWHAE, eta i.e. YWHAH, sigma i.e. SFN and theta i.e. YWHAQ) can interact with BAD and inhibit it (Subramanian et al. 2001, Chen et al. 2005).
Where:
  14-3-3 dimer = any of YWHAH dimer, YWHAG dimer, SFN dimer, YWHAQ dimer, YWHAZ dimer, YWHAB dimer, YWHAE dimer
  YWHAH dimer = complex of 2 YWHAH
  YWHAG dimer = complex of 2 YWHAG
  SFN dimer = complex of 2 SFN
  YWHAQ dimer = complex of 2 YWHAQ
  YWHAZ dimer = complex of 2 YWHAZ
  YWHAB dimer = complex of 2 YWHAB
  YWHAE dimer = complex of 2 YWHAE
  14-3-3 proteins:p-S99-BAD complex = complex of p-S99-BAD, 14-3-3 dimer
PMID: 12657644, 10949026, 11697890, 15660102
Followed by: step 3

Reaction 3: Activation of BAD by calcineurin
Equation: 14-3-3 proteins:p-S99-BAD complex + H2O → BAD + Pi + 14-3-3 dimer
Takes place in: cytosol
Catalysed by: Calcineurin B complex, calcium-dependent protein serine/threonine phosphatase regulator activity
Calcineurin, the Ca2+ activated protein phosphatase, dephosphorylates BAD, promoting dissociation of BAD from 14-3-3 proteins and the translocation of BAD to the outer mitochondrial membrane (Wang et al. 1999).
Where:
  Calcineurin B complex = complex of PPP3CC, PPP3R1
PMID: 10195903
Followed by: step 4

Reaction 4: Translocation of activated BAD protein to mitochondria
Equation: BAD [cytosol] → BAD [mitochondrial outer membrane]
Dephosphorylated BAD translocates to the outer mitochondrial membrane (Wang et al. 1999).
PMID: 10195903
Followed by: step 5
Leads on, in another pathway, to: BH3 only proteins associate with and inactivate anti-apoptotic BCL-XL (in BH3-only proteins associate with and inactivate anti-apoptotic BCL-2 members); BH3-only proteins associate with and inactivate anti-apoptotic BCL-2 (in BH3-only proteins associate with and inactivate anti-apoptotic BCL-2 members)

Reaction 5: BAD displaces tBID from BCL-2 sequestration
Equation: tBID:BCL-2 + BAD → BAD:BCL-2 + MYS-BID(61-195)
Takes place in: mitochondrial outer membrane
Short peptides representing BAD and BIX were found to bind BCL-2 displacing BID-like BH3 domains that initiate mitochondrial dysfunction.
Where:
  tBID:BCL-2 = complex of BCL2, MYS-BID(61-195)
  MYS-BID(61-195): with myristoylated residue
  BAD:BCL-2 = complex of BCL2, BAD
PMID: 12242151
Follows, from another pathway: Sequestration of tBID by BCL-2 (in BH3-only proteins associate with and inactivate anti-apoptotic BCL-2 members)

Members (15): AKT1, AKT2, AKT3, BAD, BCL2, BID, PPP3CC, PPP3R1, SFN, YWHAB, YWHAE, YWHAG, YWHAH, YWHAQ, YWHAZ